A drug

Properties
- Formula: C24H30N2O2
- Exact mass: 378.2307
- Mol weight: 378.5072

Efficacy
- Respiratory stimulant

Metabolism
- Enzyme: CYP3A4, CYP3A5

Class
- Metabolizing enzyme substrate
- DG01633  CYP3A/CYP3A4 substrate
- DG02913  CYP3A4 substrate
- DG02925  CYP3A5 substrate

Name of this drug: Doxapram (INN)
KEGG drug D07873
Also called: Docatone (TN)

Classification
- Anatomical Therapeutic Chemical (ATC) classification > R RESPIRATORY SYSTEM > R07 OTHER RESPIRATORY SYSTEM PRODUCTS > R07A OTHER RESPIRATORY SYSTEM PRODUCTS > R07AB Respiratory stimulants > R07AB01 Doxapram
- Drug groups > Metabolizing enzyme substrate > DG01633  CYP3A/CYP3A4 substrate > DG02913  CYP3A4 substrate > DG01119  Doxapram
- Drug groups > Metabolizing enzyme substrate > DG02925  CYP3A5 substrate > DG01119  Doxapram
- Drug metabolizing enzymes and transporters [br08309.html] > Drug metabolizing enzymes

Comment
- Doxapram stimulates carotid body.
- ATC code: R07AB01
- Chemical structure group: DG01119
- Product (DG01119): D01872<JP/US>

Cross-references
- CAS: 309-29-5
- PubChem: 96024569
- ChEBI: 681848
- LigandBox: D07873
- NIKKAJI: J5.501H
